Candidate Homo sapiens genes, from OCR of the figure and alias matching: CRB3, CASK, RHO, MARK2, RAB13, VCL, MAGI2, PTEN, SNAR-E, HYMAI, COMP

Caption: Canonical pathway affected in E. coli 536-infected Caco-2 monolayers. RNA-Seq and IPA of infected Caco-2 cells revealed “Tight junction signaling” to be affected after infection. Symbol legend incorporated into the figure. The dataset is overlayed onto a pre-existing signaling pathway. Orange color indicates activation, and blue color indicates inhibition. Grey nods indicate no sufficient information for a clear prediction. Affected or regulated nodes were visualized with the molecule prediction tool. TJ signaling showed no clear predictions in most nodes, but a hint to NF-κB-dependent MLCK (myosin light-chain kinase) signaling pointing to increased epithelial permeability was predicted in the TNF pathway.
Paper: Escherichia coli Alpha-Hemolysin HlyA Induces Host Cell Polarity Changes, Epithelial Barrier Dysfunction and Cell Detachment in Human Colon Carcinoma Caco-2 Cell Model via PTEN-Dependent Dysregulation of Cell Junctions. Emanuel Schulz, et al. Toxins (Basel). 2021 Aug;13(8):520. PMC8402498, F11
Pathway figure: Escherichia coli Alpha-Hemolysin HlyA Induces Host Cell Polarity Changes, Epithelial Barrier Dysfunction and Cell Detachment in Human Colon Carcinoma Caco-2 Cell Model via PTEN-Dependent Dysregulation of Cell Junctions
